L-methionine biosynthesis via de novo pathway in Methanococcus vannielii (strain ATCC 35089 / DSM 1224 / JCM 13029 / OCM 148 / SB)

Class: Amino-acid biosynthesis

Sub-pathway: O-acetyl-L-homoserine from L-homoserine
Step 1 of 1: Homoserine O-acetyltransferase, gene metXA (Mevan_0172), UniProt A6UNL1, EC 2.3.1.31
  L-homoserine + acetyl-CoA = O-acetyl-L-homoserine + CoA [RHEA:13701] PMID:28581482
  Location: Cytoplasm
  Evidence for the pathway: by sequence model
